HNF4A (Homo sapiens): relations recorded in PhosphoSitePlus

HNF4A has its phosphorylation controlled by MAPK11 [PMID 16351573, 17317687, 21708125, 23836654, 24670416, 28196117]; MAPK14 [PMID 16351573, 17317687, 21708125, 23836654, 24670416, 28196117]; MAPK3 [PMID 12740371, 16351573, 17317687, 21598922, 21708125, 23836654 and 2 more]; PRKAA1 [PMID 12740371, 16351573, 21598922, 28196117]; SRC [PMID 22308320].
HNF4A has its state changed by MAPK3 [PMID 12740371, 16351573, 17317687, 20371703, 21598922, 21708125 and 3 more].